Organism: Homo sapiens
Source: HGNC, functional category of intercellular communication
Parent category: receptor

Members (2):
PTH1R, PTH2R

Category: parathyroid hormone